Organism: Mus musculus
Source: TRRUST v2
Content: regulatory links found by sentence-based text mining and checked by hand

Activated targets (8):
- Atoh1 (atonal bHLH transcription factor 1): PMID 22340499
- Vegfc (vascular endothelial growth factor C): PMID 22466647
- Mtor (mechanistic target of rapamycin kinase): PMID 22197309
- Dusp6 (dual specificity phosphatase 6): PMID 14614133, 22945933
- Ccnd1 (cyclin D1): PMID 23527134
- Ccna2 (cyclin A2): PMID 15123840
- Myog (myogenin): PMID 19008232
- Myod1 (myogenic differentiation 1): PMID 23840772

Repressed targets (3):
- Sall1 (spalt like transcription factor 1): PMID 12783782
- Six2 (sine oculis-related homeobox 2): PMID 12783782
- Pax2 (paired box 2): PMID 12783782

Targets, direction not stated (3):
- Neurog1 (neurogenin 1): PMID 22513373
- Neurod1 (neurogenic differentiation 1): PMID 22513373
- Myf5 (myogenic factor 5): PMID 17592144

Transcription factor: Six1 (sine oculis-related homeobox 1)
